BetI regulon
Proteus mirabilis HI4320, RegPrecise 3

Biological process: Glycine betaine synthesis
Effector: Choline
Regulator family: TetR
Regulator locus tag: PMI1461
Regulog: BetI - Enterobacteriales
Regulator type: Transcription factor
Regulation mode: repressor
Size: 4 genes in 2 operons
Method: comparative genomics reconstruction; positions are relative to the first gene's start codon

Regulated operons:
- betT. Site: TTAATTGAACATTCAATCAA at -161 (score 6.5). Genes: betT (PMI1462): choline transporter of high affinity.
- betI-betB-betA. Site: TTGATTGAATGTTCAATTAA at -68 (score 6.5). Genes: betI (PMI1461): transcriptional regulator of glycine betaine synthesis; betB (PMI1460): betaine aldehyde dehydrogenase, NAD-dependent; betA (PMI1459): choline dehydrogenase.
